# Protein HemY (hemY, b3802, UniProt P0ACB7)

Organism: Escherichia coli K-12 MG1655
General function: porphyrin-containing compound biosynthetic process
Specific function: Involved in a late step of protoheme IX synthesis.

## Gene Ontology
Function: heme metabolic process; integral component of membrane; plasma membrane; porphyrin-containing compound biosynthetic process